Pathway figure: Fungicidal Activity of Recombinant Javanicin against Cryptococcus neoformans Is Associated with Intracellular Target(s) Involved in Carbohydrate and Energy Metabolic Processes
Paper: Fungicidal Activity of Recombinant Javanicin against Cryptococcus neoformans Is Associated with Intracellular Target(s) Involved in Carbohydrate and Energy Metabolic Processes. Santhasiri Orrapin, et al. Molecules. 2021 Nov;26(22):7011. PMC8618071, F7
Candidate Homo sapiens genes, from OCR of the figure and alias matching: PDC, CS, HBD

Caption: Proposed diagram of unique proteins involved in carbohydrate metabolism of C. neoformans in response to r-javanicin. Based on the proteomics analysis, many of fungal enzymes associated with carbohydrate catabolism after r-javanicin treated are identified (red letters) such as glyceraldehyde-3-phosphate dehydrogenase (GPD), pyruvate decarboxylase (PDC), 3-hydroxybutyryl-CoA dehydrogenase (HBD), inositol oxygenase (IOX), and acetated kinase (AK). Purple letters are the intermediate molecules. Some enzymes in the pathway including alcohol dehydrogenase (ADH), acetaldehyde dehydrogenase (ALD), citrate synthase (CS) and pyruvate dehydrogenase (PDH) are also indicated. TCA = Tricarboxylic acid cycle; GYC = Glyoxylate cycle.
